Reaction: a lyso-glycosphingolipid + a fatty acid = a glycosphingolipid + H2O
Not balanced or not checked.
Compounds:
- a lyso-glycosphingolipid (MNXM732098; metacycM:Lyso-Glycosphingolipids), C3H8NO2*2, charge 1, SMILES [*]OC[C@H]([NH3+])[C@@H]([*])O
- a fatty acid (MNXM739618; metacycM:Fatty-Acids), CO2*, charge -1, SMILES [*]C(=O)[O-]
- a glycosphingolipid (MNXM738135; metacycM:Glycosphingolipids), C4H6NO3*3, charge 0, SMILES [*]OC[C@H](NC([*])=O)[C@@H]([*])O
- H2O (WATER; mnx:WATER), H2O, charge 0, SMILES [H]O[H]

The same reaction in each source database:
- MetaCyc: a glycosphingolipid + H2O <=> a lyso-glycosphingolipid + a fatty acid

Names: glycosphingolipid deacylase
EC numbers: 3.5.1.69 (glycosphingolipid deacylase)
Source identifiers: MetaCyc 3.5.1.69-RXN
MetaNetX MNXR115547
